1,2-epoxy-4-vinylcyclohexane
Mus musculus, Comparative Toxicogenomics Database, MeSH C118009

Effects on cell and tissue processes:
- 1,2-epoxy-4-vinylcyclohexane results in increased apoptotic process, in Ovarian Follicle (PMID 26117601)
